N-Succinyl-L-2,6-diaminopimelate (cpd02698) in ModelSEED biochemistry

formula C11H16N2O7, charge -2, mass 288.0; SMILES [NH3+][C@@H](CCC[C@H](NC(=O)CCC(=O)[O-])C(=O)[O-])C(=O)[O-]; InChIKey GLXUWZBUPATPBR-BQBZGAKWSA-L

Synonyms: (2S,6S)-2-azaniumyl-6-[(3-carboxylatopropanoyl)amino]heptanedioate; N-succinyl-L,L-2,6-diaminopimelate; N-succinyl-L-2,6-diaminoheptanedioate; N-succinyl-LL-2,6-diaminoheptanedioate; L,L-SDAP; N-(3-carboxylatopropionyl)-LL-2,6-diaminopimelate dianion; N-Succinyl-L-2,6-diaminoheptanedioate; N-Succinyl-LL-2,6-diaminoheptanedioate

KEGG C04421; MetaCyc N-SUCCINYLLL-2-6-DIAMINOPIMELATE; ChEBI 58087; BiGG sl26da

Consumed in:
- H2O + N-Succinyl-L-2,6-diaminopimelate <=> Succinate + LL-2,6-Diaminopimelate (rxn01973, EC 3.5.1.18)
- 2-Oxoglutarate + N-Succinyl-L-2,6-diaminopimelate <=> L-Glutamate + N-Succinyl-L-2-amino-6-oxopimelate (rxn03087, EC 2.6.1.17)